Lipoprotein biosynthesis (signal peptide cleavage) in Helicobacter acinonychis (strain Sheeba)

Class: Protein modification

Member: Lipoprotein signal peptidase, gene lspA (Hac_1530), UniProt Q17VS8, EC 3.4.23.36
  Release of signal peptides from bacterial membrane prolipoproteins. Hydrolyzes -Xaa-Yaa-Zaa-|-(S,diacylglyceryl)Cys-, in which Xaa is hydrophobic (preferably Leu), and Yaa (Ala or Ser) and Zaa (Gly or Ala) have small, neutral side chains.
  Location: Cell inner membrane; Multi-pass membrane protein
  Evidence for the pathway: by sequence model
